A lipid-related gene of Macaca mulatta (LIPID MAPS Proteome Database).

KEGG pathways: AMPK signaling pathway; Adipocytokine signaling pathway; Non-alcoholic fatty liver disease (NAFLD)
GO function: hormone binding (IEA); receptor activity (IEA)
GO process: fatty acid oxidation (IEA); hormone-mediated signaling pathway (IEA)
GO component: integral component of membrane (IEA); plasma membrane (IEA)
Domains: AdipoR/Haemolysin-III-related

Together, these records describe ADIPOR1, adiponectin receptor 1 (Macaca mulatta).